# Cd1d2
Organism: Mus musculus
Protein name: Antigen-presenting glycoprotein CD1d2

Ligands in cell-cell communication lists:
- Ceacam1 (Cell adhesion molecule CEACAM1): listed by CellChatDB v2; CEACAM signalling; cell-cell contact; PMID 24104458
- Ceacam2 (Cell adhesion molecule CEACAM2): listed by CellChatDB v2; CEACAM signalling; cell-cell contact; PMID 24104458